Fatty acid biosynthesis in Brucella anthropi (strain ATCC 49188 / DSM 6882 / CCUG 24695 / JCM 21032 / LMG 3331 / NBRC 15819 / NCTC 12168 / Alc 37) (Ochrobactrum anthropi)

Class: Lipid metabolism

Member: 3-hydroxydecanoyl-[acyl-carrier-protein] dehydratase, gene fabA (Oant_0739), UniProt A6WWV7, EC 4.2.1.59, 5.3.3.14
  a (3R)-hydroxyacyl-[ACP] = a (2E)-enoyl-[ACP] + H2O [RHEA:13097]
  (3R)-hydroxydecanoyl-[ACP] = (2E)-decenoyl-[ACP] + H2O [RHEA:41860]
  (2E)-decenoyl-[ACP] = (3Z)-decenoyl-[ACP] [RHEA:23568]
  Location: Cytoplasm
  Function: Necessary for the introduction of cis unsaturation into fatty acids. Catalyzes the dehydration of (3R)-3-hydroxydecanoyl-ACP to E-(2)-decenoyl-ACP and then its isomerization to Z-(3)-decenoyl-ACP. Can catalyze the dehydratase reaction for beta-hydroxyacyl-ACPs with saturated chain lengths up to 16:0, being most active on intermediate chain length.
  Evidence for the pathway: by sequence model
Member: Beta-ketoacyl-[acyl-carrier-protein] synthase III, gene fabH (Oant_2519), UniProt A6X1X8, EC 2.3.1.180
  malonyl-[ACP] + acetyl-CoA + H(+) = 3-oxobutanoyl-[ACP] + CO2 + CoA [RHEA:12080]
  Location: Cytoplasm
  Evidence for the pathway: by sequence model
